Peptide Oxidation leads to KE1 : S-Glutathionylation, eNOS
Key event relationship 1698, AOP-Wiki
Upstream event: Peptide Oxidation
Downstream event: KE1 : S-Glutathionylation, eNOS

Taxa (evidence): rat (moderate), human (high), mouse (high), cow (high)
Life stages: All life stages (high)
Sex: Unspecific (high)

Part of:
- Peptide Oxidation Leading to Hypertension (AOP 149)

Description:
Oxidation of GSH results in the formation of a disulphide-bridged glutathione dimer (GSSG). GSSG is either rapidly re-reduced back to GSH by nicotinamide adenine dinucleotide phosphate (NADPH)-dependent GSSG-reductases or extruded from the cell by adenosine triphosphate (ATP)-dependent translocases. However, when these mechanisms become overwhelmed by high local oxidant concentrations, GSSG can interact with protein thiol groups to form protein-GSSG adducts, a process termed S-glutathionylation. Interestingly, glutathione disulfide-protein formation has been suggested to occur with a certain degree of specificity to cellular proteins, since protein thiol groups exhibit a considerable heterogeneity in terms of their individual pKa values and their location in protein structures (Schuppe et al. 1992). The oxidation of GSH to GSSG elevates levels of GSSG, which then covalently bind to critical serine residues on endothelial nitric oxide synthase (eNOS; Chen et al 2010, Du et al. 2013, De Pascali et al. 2014).

Biological plausibility:
When antioxidant defence mechanisms become overwhelmed by high local oxidant concentrations, GSSG can interact with protein thiol groups to form protein-GSSG adducts, a process termed S-glutathionylation (Schuppe et al. 1992).
Hypoxia/reoxygenation-induced oxidative stress (associated with ischaemia-reperfusion injury) was shown to deplete GSH in bovine aortic endothelial cells, which led to S-glutathionylation of eNOS and eNOS uncoupling. This phenomenon was partially reversible, in bovine aortic endothelial cells and rat aortic rings, by raising intracellular GSH levels upon administration of N-acetylcysteine (Chen et al. 2010, DePascali et al. 2014).

Empirical evidence:
Chen and colleagues (2010) have shown that eNOS is particularly sensitive to S-glutathionylation at cysteine residues 689 and 908 of the reductase domain, a phenomenon that is dose-dependent with application of exogenous GSSG. This finding was corroborated by Peng et al. (2015) using mutated eNOS constructs in E. coli, demonstrating that superoxide was produced by the eNOS phosphorylation site in the reductase domain.
Wu et al. (2014) studied responses in human lung microvascular endothelial cells to lipopolysaccharide (LPS) in vitro. Upon LPS administration, NADPH oxidase 2 (NOX2) expression levels were increased with a subsequent rise in superoxide production, which led to S-glutathionylation of eNOS. Furthermore, in mice, co-immunoprecipitation studies revealed that NOX2 associated with eNOS, and that S-glutathionylation in response to LPS was much more apparent in elderly animals compared to younger animals. Similar observations were made by De Pascali et al. (2014) following hypoxia-induced oxidative stress in bovine aortic endothelial cells.

Uncertainties and inconsistencies:
Quantitative data for humans is very limited.

Quantitative understanding:
Chen et al. (2013) demonstrated that co-administration of glutaredoxin-1 and GSH reversed GSSG-mediated eNOS S-glutathionylation and restored eNOS-mediated NO production, also in bovine aortic cells. Interestingly, inhibition of eNOS function occurred when the GSH/GSSG ratio was >0.2 and function was restored at a ratio of <0.1.

Taxonomic applicability:
The above evidence demonstrates similar responses to stressors in cows, mice and humans. A functional response using aortic rings was demonstrated in rats.

References:
Chen CA, Wang TY, Varadharaj, S et al. S-glutathionylation uncouples eNOS and regulates its cellular and vascular function. Nature (2010) 468: 1115–1118.
Chen CA, De Pascali F, Basye A et al. Redox modulation of endothelial nitric oxide synthase by glutaredoxin-1 through reversible oxidative post-translational modification. (2013) Biochemistry. 52(38):6712-23
Dhar A, Dhar I, Desai KM et al. Methylglyoxal scavengers attenuate endothelial dysfunction induced by methylglyoxal and high concentrations of glucose. (2010) Br. J. Pharmacol. 161: 1843–1856.
De Pascali F, Hemann C, Samons, K et al. Hypoxia and reoxygenation induce endothelial nitric oxide synthase uncoupling in endothelial cells through tetrahydrobiopterin depletion and S-glutathionylation. Biochemistry (2014). 53 : 3679–3688.
Du Y, Navab M, Shen M, et al. Ambient ultrafine particles reduce endothelial nitric oxide production via S-glutathionylation of eNOS. Biochem. Biophys. Res. Commun. (2013) 436 : 462–466.
Peng H, Zhuang Y, Chen Y et al. The Characteristics and Regulatory Mechanisms of Superoxide Generation from eNOS Reductase Domain. (2015) PLoS One. 10(10):e0140365
Schuppe I, Moldéus P, and Cotgreave IA. Protein-specific S-thiolation in human endothelial cells during oxidative stress. (1992) Biochem. Pharmacol. 44: 1757–1764.
Wu F, Szczepaniak WS, Shiva S et al. Nox2-dependent glutathionylation of endothelial NOS leads to uncoupled superoxide production and endothelial barrier dysfunction in acute lung injury. (2014) Am J Physiol Lung Cell Mol Physiol. 307(12):L987-97.